Subunit: MKKS
Organism: Homo sapiens

Complexes listed under this subunit:
MKKS-BBS12 complex: BBS12, MKKS [CORUM, hu.MAP2, hu.MAP3; PMID 26900326]